Apoptosis
Organism: Rattus norvegicus. WikiPathways WP1290.
This pathway was inferred from Homo sapiens pathway WP254 (r95107)] with a 91.0% conversion rate.
Classified as: regulatory pathway

Apoptosis is a distinct form of cell death that is functionally and morphologically different from necrosis. Nuclear chromatin condensation, cytoplasmic shrinking, dilated endoplasmic reticulum, and membrane blebbing characterize apoptosis in general. Mitochondria remain morphologically unchanged. In 1972, Kerr et al. introduced the concept of apoptosis as a distinct form of "cell-death", and the mechanisms of various apoptotic pathways are still being revealed today.

Interactions (the order is not curated; it follows the arrows of the diagram):
1. Faslg leads to Fas
2. Fas leads to Casp8
3. Casp8 leads to Bid
4. Casp8 leads to Casp3
5. Casp8 leads to Casp7
6. Casp8 leads to Casp2
7. Bid leads to (LOC100360940 (Diablol1), AABR07071968.1)
8. Cflar inhibits (Ripk1, Tradd, Fadd)
9. (Ripk1, Tradd, Fadd) leads to CASP10
10. (Ripk1, Tradd, Fadd) leads to Casp8
11. CASP10 leads to Casp6 (dashed line)
12. Lta leads to Tnfrsf21:Tnfrsf1b:Tnfrsf25:Tradd:Tnfrsf10b:Tnfrsf1a complex
13. Tnfrsf21:Tnfrsf1b:Tnfrsf25:Tradd:Tnfrsf10b:Tnfrsf1a complex leads to (Ripk1, Tradd, Fadd) (stimulated by (Tnfrsf1a, Cradd))
14. Tnfrsf21:Tnfrsf1b:Tnfrsf25:Tradd:Tnfrsf10b:Tnfrsf1a complex leads to (Traf3, Traf1, Traf2)
15. Tnfrsf21:Tnfrsf1b:Tnfrsf25:Tradd:Tnfrsf10b:Tnfrsf1a complex leads to Ripk1
16. (Traf3, Traf1, Traf2) leads to LOC100912399 (Map3k1)
17. LOC100912399 (Map3k1) leads to Map2k4
18. Map2k4 leads to Mapk10
19. Mapk10 leads to Jun
20. Ripk1 leads to (Rela, Nfkb1)
21. (Rela, Nfkb1) leads to Apoptosis
22. (Rela, Nfkb1) inhibits Apoptosis
23. Tnfsf10 leads to Tnfrsf21:Tnfrsf1b:Tnfrsf25:Tradd:Tnfrsf10b:Tnfrsf1a complex
24. LOC103694380 leads to Tnfrsf21:Tnfrsf1b:Tnfrsf25:Tradd:Tnfrsf10b:Tnfrsf1a complex
25. Gzmbl1 leads to Casp3 (stimulated by Prf1)
26. Casp4 leads to Casp3
27. LOC688906 (Scaf11) leads to Casp1 (dashed line)
28. LOC688906 (Scaf11) leads to Casp3
29. Casp1 leads to Casp3
30. Igf1r leads to Pik3r1
31. Pik3r1 leads to Akt1
32. Akt1 leads to Bad
33. Bak1 inhibits (Bcl2l2, Bcl2, Bcl2l1-ps1, MCL1)
34. (Bcl2l2, Bcl2, Bcl2l1-ps1, MCL1) inhibits (LOC100360940 (Diablol1), AABR07071968.1)
35. Bcl2l11 leads to (LOC100360940 (Diablol1), AABR07071968.1)
36. MIR29A inhibits Pik3r1 (PMID 19079265)
37. (Birc2, Birc3) -- (Traf3, Traf1, Traf2)
38. (Birc2, Birc3) -- Casp
39. Bnip3l leads to (LOC100360940 (Diablol1), AABR07071968.1)
40. Bad leads to (LOC100360940 (Diablol1), AABR07071968.1)
41. HRK leads to (LOC100360940 (Diablol1), AABR07071968.1)
42. (Chuk, Ikbkb, Ikbkg) leads to (Nfkb1, Rela, Nfkbib, Nfkbie, Nfkbia)
43. (Nfkb1, Rela, Nfkbib, Nfkbie, Nfkbia) leads to Degradation (Nfkbia, Nfkbib, Nfkbie)
44. (Nfkb1, Rela, Nfkbib, Nfkbie, Nfkbia) leads to (Rela, Nfkb1)
45. Degradation (Nfkbia, Nfkbib, Nfkbie) -- p
46. LOC100360940 (Diablol1) inhibits (Birc5, Xiap)
47. (Birc5, Xiap) inhibits Casp7
48. (Birc5, Xiap) inhibits Casp9
49. Casp9 leads to Casp3
50. Casp9 leads to Casp2
51. (MIR29B1, MIR29B2) inhibits MCL1 (PMID 17404574)
52. AABR07071968.1 leads to Apaf1
53. Apaf1 leads to Casp9
54. LOC100911660 (Hells) inhibits Apoptosis
55. Myc leads to Bax
56. Myc leads to Tp53
57. Myc leads to CDKN2A
58. Bax leads to (LOC100360940 (Diablol1), AABR07071968.1)
59. Tp53 leads to Bax
60. Tp53 leads to (Pmaip1, BBC3, Bok)
61. (Pmaip1, BBC3, Bok) leads to Mitochondrion
62. CDKN2A inhibits Mdm2
63. Mdm2 inhibits Tp53 (PMID 17914240)
64. Dffa inhibits Dffb
65. Dffb leads to DNA Fragmentation

Also drawn, without a connecting line: (Igf2, Igf1); Interferon regulatory factors (Irf1, Irf2, Irf6, Irf5, Irf3, Irf7, Irf4)

Genes and proteins (86): Mir29b1, Mir29a, Pmaip1, Casp9, Mdm2, Bak1, Traf3, Irf1, Nfkb1, Fas, Birc2, Diablol1, Akt1, Gzmbl1, Tnfrsf21, Bad, Nfkbia, Casp1, Ripk1, Irf2, Nfkbib, Lta, Casp4, Irf6, Casp3, Prf1, Tnfrsf1a, Igf1r, Rela, Chuk, Bax, Apaf1, Tnfrsf1b, Birc3, Bid, Tnfrsf25, Mapk10, Traf1, Ikbkb, Irf5, Dffa, AABR07071968.1, Bbc3, Irf3, Casp2, Hrk, Tp73, Scaf11, Casp7, Myc, LOC103694380, Igf2, Cradd, Ikbkg, Bok, Traf2, Cflar, Bcl2l2, Pik3r1, Tradd, Birc5, Igf1, Tnfrsf10b, Jun, Bnip3l, Dffb, Bcl2, Irf7, Bcl2l1-ps1, Irf4, Nfkbie, Tp53, Map2k4, Cdkn2a, Casp8, Xiap, Faslg, Tnfsf10, Hells, Fadd, Mcl1, Casp6, Bcl2l11, Map3k1, Tp63, Mir29b2

Diagram labels: Fas Ligand; IGF1R signaling pathway
Literature for components:
- Tp53: PMID 10618704
References:
- Mott JL et al. (2007) mir-29 regulates Mcl-1 protein expression and apoptosis. Oncogene. PMID 17404574
- Bose I et al. (2007) The p53-MDM2 network: from oscillations to apoptosis. J Biosci. PMID 17914240
- Lakin ND et al. (1999) Regulation of p53 in response to DNA damage. Oncogene. PMID 10618704
- Park SY et al. (2009) miR-29 miRNAs activate p53 by targeting p85 alpha and CDC42. Nat Struct Mol Biol. PMID 19079265
- Xiong Y et al. (2010) Effects of microRNA-29 on apoptosis, tumorigenicity, and prognosis of hepatocellular carcinoma. Hepatology. PMID 20041405